Organism: Homo sapiens

Components:
1. JAK2 (Tyrosine-protein kinase JAK2, UniProt O60674)
2. CSF2 (Granulocyte-macrophage colony-stimulating factor, UniProt P04141), 4 copies
3. CSF2RA (Granulocyte-macrophage colony-stimulating factor receptor subunit alpha, UniProt P15509), 4 copies
4. CSF2RB (Cytokine receptor common subunit beta, UniProt P32927), 4 copies

Disease: Congenital/Hereditary pulmonary alveolar proteinosis [Orphanet:264675]:Congenital pulmonary alveolar proteinosis is a very rare primary interstitial lung disease due to pulmonary surfactant accumulation within the alveolar macrophages and alveoli, characterized by a variable clinical course ranging from an asymptomatic clinical presentation and spontaneous remission, to symptoms such as dyspnea and cough, or to severe respiratory failure.
EC: 2.7.10.2
Reactome: R-HSA-914025, R-HSA-914077, R-HSA-913355, R-HSA-913384, R-HSA-913389, R-HSA-913379, R-HSA-913443, R-HSA-914178
PDB structures: 4rs1, 4nkq
Evidence: biological system reconstruction evidence based on inference from background scientific knowledge used in manual assertion (ECO:0005547)
References: PMID 9516124, PMID 23046136, PMID 18692472, PMID 27396825

Complex: Granulocyte-macrophage colony-stimulating factor-receptor complex
Complex Portal accession: CPX-512
Also called: CSF-CD116-CD131 complex; CSF-GMRA-Bc complex; GM-CSF-CD116-CD131 complex; CSF-GMR-A-Bc complex

Cytokine receptor complex that activates the JAK/STAT signaling cascade. Stimulates the growth and development of progenitors of hematopoietic precursor cells from various lineages, including granulocytes, macrophages, eosinophils and erythrocytes and the production and maturation of dendritic cells and T cells. Enhances the activity of neutrophils and macrophages. Binding of CSF2 stimulates tyrosine phosphorylation of the receptor subunits and associated JAK2.

Properties: Belongs to a family of receptors that have specific alpha chains but share a common beta subunit, the cytokine receptor common beta (CSF2RB/IL3RB or Bc for short). The receptor alpha subunit (CSF2RA/CSF2R) binds the CSF2 ligand with relatively low affinity. Two receptor beta subunits (CSF2RB) are closely intertwined and form two composite binding sites, one at each end of this orthogonal homodimer, for each alpha receptor-ligand heterodimer. Binding of the alpha receptor-ligand dimer to the composite interface of the beta receptor subunits confers high affinity binding within the heterodimer. The c-terminal domains of the receptor subunits bind the complex to the plasma membrane surface. The receptor-ligand subcomplex most likely assembles into a duodecamer consisting of two head-to-head-positioned hexamers of 2xCSF2:2xCSF2RA:2xCSF2RB. JAK2 is constitutively associated with Bc and is independent of cytokine binding.

Gene Ontology: plasma membrane (GO:0005886); granulocyte macrophage colony-stimulating factor receptor complex (GO:0030526); transmembrane receptor protein tyrosine kinase activity (GO:0004714); ATP binding (GO:0005524); JAK-STAT cascade (GO:0007259); positive regulation of leukocyte proliferation (GO:0070665); granulocyte-macrophage colony-stimulating factor signaling pathway (GO:0038157); granulocyte macrophage colony-stimulating factor receptor activity (GO:0004901)